Mir675 (MGI:MGI:3629709)
Organism: Mus musculus
Type: Gene Ontology causal activity model

Annotated activities:
- Mir675 acts causally upstream of or within negative regulation of BMP signaling pathway [PMID 24532688]
- Mir675 acts causally upstream of or within negative regulation of gene expression [PMID 24532688]
- Mir675 acts causally upstream of or within positive regulation of skeletal muscle cell differentiation [PMID 24532688]
- Mir675 acts causally upstream of or within positive regulation of skeletal muscle tissue regeneration [PMID 24532688]